The Artificial TrpA1-like Cation Channel (ATCC) Family (TC 1.D.299)
============================================================

Transporter Classification Database family. Class 1: Channels/Pores; subclass 1.D: Non-Ribosomally Synthesized Channels.

The Artificial TrpA1-like Cation Channel (ATCC) Family A novel artificial cation channel was developed by rebuilding the ion permeation pathway of the natural channel protein (TRPA1) in a synthetic system. This tubular molecule can effectively embed into lipid bilayers and form transmembrane channels, thereby mediating cation transport. Due to its carboxyl-modified ion permeation pathway, the transport activity of this artificial channel can be modulated by the pH of the buffer solution.